fipronil
Acyrthosiphon pisum, Comparative Toxicogenomics Database, MeSH C082360

Effects on cell and tissue processes:
- [LMA 10203 analog results in increased response to insecticide] which results in increased susceptibility to fipronil, in Body Regions (PMID 32711767)
